# FLYWCH1
Organism: Homo sapiens
Identifier: Q4VC44
Protein name: FLYWCH-type zinc finger-containing protein 1

Regulation collected from pathway and interaction resources:
- ERBB3 (Receptor tyrosine-protein kinase erbB-3) acts on FLYWCH1 [HPRD, PhosphoPoint, SPIKE; PMID 16169070]
- Binding partners, no direction known: SETDB1 [HPRD, SPIKE; PMID 16169070]

Intercellular roles and location: intracellular